# icosanoyl-CoA hydrolase
KEGG reaction R08175

Equation:
Eicosanoyl-CoA + H2O <=> CoA + Icosanoic acid

Compounds:
- H2O (C00001, H2O)
- CoA (C00010, C21H36N7O16P3S)
- Eicosanoyl-CoA (C02041, C41H74N7O17P3S)
- Icosanoic acid (C06425, C20H40O2)

Substrate-product pairs:
- CoA / Eicosanoyl-CoA (RC00004)
- Eicosanoyl-CoA / Icosanoic acid (RC00014)

Pathways:
- Biosynthesis of unsaturated fatty acids (map01040)

Enzymes:
- palmitoyl-CoA hydrolase (EC 3.1.2.2)

Orthologs:
- acyl-coenzyme A thioesterase 1/2/4 (ACOT1_2_4, K01068): human ACOT2, ACOT7, ACOT4, ACOT1; budding yeast TES1; Arabidopsis AT1G01710, AT4G00520
